N-(1-deoxy-D-fructos-1-yl)-L-glutamine (cpd46332) in ModelSEED biochemistry

formula C11H20N2O8, charge 0, mass 308.288; SMILES NC(=O)CC[C@H]([NH2+]CC(=O)[C@@H](O)[C@H](O)[C@H](O)CO)C(=O)[O-]; InChIKey UXVGPBLLNUTXSC-AJGMQJJTSA-N

Synonyms: DFG; deoxyfructosyl-L-glutamine

MetaCyc CPD-25248

Formed in:
- L-Glutamine + D-Glucose <=> H2O + N-(1-deoxy-D-fructos-1-yl)-L-glutamine (rxn59822)
Consumed in:
- H2O + O2 + N-(1-deoxy-D-fructos-1-yl)-L-glutamine => H2O2 + L-Glutamine + D-glucosone (rxn58810)
- O2 + N-(1-deoxy-D-fructos-1-yl)-L-glutamine => H2O2 + H+ + 4-carbamoyl-2-[(E)-[(3S,4R,5R)-3,4,5,6-tetrahydroxy-2-oxohexylidene]amino]butanoate (rxn60589)